Enzyme: omega-hydroxyceramide transacylase
EC 2.3.1.296
Class: Transferases > Acyltransferases > Transferring groups other than aminoacyl groups
Systematic name: triacyl-sn-glycerol:ultra-long-chain omega-hydroxyceramide omega-O-linoleoyltransferase
Also called: PNPLA1 (gene name)

## Reaction
- a linoleate-containing triacyl-sn-glycerol + an ultra-long-chain omega-hydroxyceramide = a diacyl-sn-glycerol + a linoleate-esterified acylceramide

## Substrates
- linoleate-containing triacyl-sn-glycerol; ultra-long-chain omega-hydroxyceramide

## Products
- diacyl-sn-glycerol; linoleate-esterified acylceramide

## Comment
- The enzyme participates in the production of acylceramides in the stratum corneum, the outermost layer of the epidermis. Acylceramides are crucial components of the skin permeability barrier.

## Orthologs
- omega-hydroxyceramide transacylase (PNPLA1, K16813): human PNPLA1

## History
- EC 2.3.1.296 created 2019

## References
- Ohno Y et al. PNPLA1 is a transacylase essential for the generation of the skin barrier lipid omega-O-acylceramide. Nat Commun 8:14610 (2017) PMID:28248318
